EC 3.1.1.81: quorum-quenching N-acyl-homoserine lactonase (BRENDA) (part 6 of 7)

Shastry, R.P.; Dolan, S.K.; Abdelhamid, Y.; Vittal, R.R.; Welch, M. Purification and characterisation of a quorum quenching AHL-lactonase from the endophytic bacterium Enterobacter sp. CS66 (2018), FEMS Microbiol. Lett., 365, fny054.
Organisms: Enterobacter sp. CS66
Substrates and products: N-3-oxododecanoyl-L-homoserine lactone + H2O -> N-3-oxododecanoyl-L-homoserine; N-butanoyl-L-homoserine lactone + H2O -> N-butanoyl-L-homoserine; N-decanoyl-L-homoserine lactone + H2O -> N-decanoyl-L-homoserine; N-hexanoyl-L-homoserine lactone + H2O -> N-hexanoyl-L-homoserine; N-octanoyl-L-homoserine lactone + H2O -> N-octanoyl-L-homoserine
KM: 6.01 mM for N-butanoyl-L-homoserine lactone (pH 7.2, 30°C); 7.88 mM for N-hexanoyl-L-homoserine lactone (pH 7.2, 30°C); 10.35 mM for N-octanoyl-L-homoserine lactone (pH 7.2, 30°C); 14.88 mM for N-decanoyl-L-homoserine lactone (pH 7.2, 30°C); 15.21 mM for N-3-oxododecanoyl-L-homoserine lactone (pH 7.2, 30°C)
kcat: 61.14 s-1 for N-butanoyl-L-homoserine lactone (pH 7.2, 30°C); 69.43 s-1 for N-hexanoyl-L-homoserine lactone (pH 7.2, 30°C); 80.07 s-1 for N-octanoyl-L-homoserine lactone (pH 7.2, 30°C); 98.31 s-1 for N-decanoyl-L-homoserine lactone (pH 7.2, 30°C); 101.5 s-1 for N-3-oxododecanoyl-L-homoserine lactone (pH 7.2, 30°C)
kcat/KM: 6.61 mM-1 s-1 for N-decanoyl-L-homoserine lactone (pH 7.2, 30°C); 6.67 mM-1 s-1 for N-3-oxododecanoyl-L-homoserine lactone (pH 7.2, 30°C); 7.74 mM-1 s-1 for N-octanoyl-L-homoserine lactone (pH 7.2, 30°C); 8.81 mM-1 s-1 for N-hexanoyl-L-homoserine lactone (pH 7.2, 30°C); 10.17 mM-1 s-1 for N-butanoyl-L-homoserine lactone (pH 7.2, 30°C)
Subunits: x * 29000, SDS-PAGE
Molecular weight: 29000 Da (SDS-PAGE)
Cloning: His6-tagged AiiE is overexpressed from pET-19m in Rosetta DE3 cells
Names used: aiiE; quorum quenching AHL-lactonase

Fan, X.; Liang, M.; Wang, L.; Chen, R.; Li, H.; Liu, X. Aii810, a novel cold-adapted N-acylhomoserine lactonase discovered in a metagenome, can strongly attenuate Pseudomonas aeruginosa virulence factors and biofilm formation (2017), Front. Microbiol., 8, 1950 .
Organisms: uncultured bacterium
Protein: A0A286S6I1
Substrates and products: N-3-oxododecanoyl-L-homoserine lactone + H2O -> N-3-oxododecanoyl-L-homoserine; N-butyryl-L-homoserine lactone + H2O -> N-butyryl-L-homoserine
Molecular weight: 29600 Da (calculated from sequence)
pH optimum: 8
pH range: 7-9.5 (the enzyme retains more than 70% activity in the pH range 7.0-9.5 but the activity abruptly falls after pH 6.5)
Temperature optimum: 20 °C (with 4-nitrophenyl acetate as a substrate)
Temperature range: 40 °C (the enzyme maintains more than 50% of its maximal activity at 0-40°C)
pI: 6.86 (calculated from sequence)
Thermal stability: 40 °C (stable below); 45 °C (12 h, strong decrease in activity)
Cloning: expressed in Escherichia coli BL21 (DE3)
Application: medicine (the pathogen Pseudomonas aeruginosa uses quorum sensing to control virulence and biofilm formation. Enzymatic disruption of quorum sensing is a promising antiinfection therapeutic strategy that does not rely on antibiotics. Aii810, a cold-adapted N-acylhomoserine lactonase can attenuate Pseudomonas aeruginosa virulence factors and biofilm formation. It is an attractive enzyme for use as a therapeutic agent against Pseudomonas aeruginosa infection); pharmacology (the pathogen Pseudomonas aeruginosa uses quorum sensing to control virulence and biofilm formation. Enzymatic disruption of quorum sensing is a promising antiinfection therapeutic strategy that does not rely on antibiotics. Aii810, a cold-adapted N-acylhomoserine lactonase can attenuate Pseudomonas aeruginosa virulence factors and biofilm formation. It is an attractive enzyme for use as a therapeutic agent against Pseudomonas aeruginosa infection)
Names used: Aii810; cold-adapted N-acylhomoserine lactonase

Guendouze, A.; Plener, L.; Bzdrenga, J.; Jacquet, P.; Remy, B.; Elias, M.; Lavigne, J.P.; Daude, D.; Chabriere, E. Effect of quorum quenching lactonase in clinical isolates of Pseudomonas aeruginosa and comparison with quorum sensing inhibitors (2017), Front. Microbiol., 8, 227 .
Organisms: Saccharolobus solfataricus, Saccharolobus solfataricus DSM 1617
Protein: php (Q97VT7) (i.e. Saccharolobus solfataricus) [Saccharolobus solfataricus, Saccharolobus solfataricus DSM 1617]
Variants: W263I (a variant with increased catalytic effectiveness against N-3-oxododecanoyl-L-homoserine lactone) [Saccharolobus solfataricus]
Application: medicine (lactonase SsoPox-W263I is significantly more effective than the tested quorum sensing inhibitors at their respective concentration optimum in inhibition of the virulence of 51 clinical Pseudomonas aeruginosa isolates from diabetic foot ulcers. SsoPox may be incorporated into medical devices such as functionalised catheters and antivirulence dressings) [Saccharolobus solfataricus]
Names used: SsoPox [Saccharolobus solfataricus]

Rajesh, P.S.; Rai, V.R. Purification and antibiofilm activity of AHL-lactonase from endophytic Enterobacter aerogenes VT66 (2015), Int. J. Biol. Macromol., 81, 1046-1052 .
Organisms: Klebsiella aerogenes, Klebsiella aerogenes VT66P
Substrates and products: N-3-oxododecanoyl-L-homoserine lactone + H2O -> N-3-oxododecanoyl-L-homoserine [Klebsiella aerogenes, Klebsiella aerogenes VT66P]; N-3-oxohexanoyl-L-homoserine lactone + H2O -> N-3-oxohexanoyl-L-homoserine [Klebsiella aerogenes, Klebsiella aerogenes VT66P]; N-butyryl-L-homoserine lactone + H2O -> N-butyryl-L-homoserine [Klebsiella aerogenes]; N-decanoyl-L-homoserine lactone + H2O -> N-decanoyl-L-homoserine [Klebsiella aerogenes, Klebsiella aerogenes VT66P]; N-dodecanoyl-L-homoserine lactone + H2O -> N-dodecanoyl-L-homoserine [Klebsiella aerogenes]; N-hexanoyl-L-homoserine lactone + H2O -> N-hexanoyl-L-homoserine [Klebsiella aerogenes, Klebsiella aerogenes VT66P]; N-octanoyl-L-homoserine lactone + H2O -> N-octanoyl-L-homoserine [Klebsiella aerogenes, Klebsiella aerogenes VT66P]
Inhibitors (-): Ag+ (1 mM, 79% inhibition. 10 mM, 80% inhibition) [Klebsiella aerogenes]
Molecular weight: 30000 Da (SDS-PAGE) [Klebsiella aerogenes]
pH range: 6.5-8 (more than 90% of maximal activity when the pH is between 6.5 and 8.0) [Klebsiella aerogenes]
Temperature range: 30-60 °C (more than 94% of maximal activity between 30°C and 60°C) [Klebsiella aerogenes]
Application: drug development (the AHL-lactonase from Enterobacter aerogenes VT66 can be used as antibiofilm therapeutics in Pseudomonas aeruginosa associated biomedical applications) [Klebsiella aerogenes]
Names used: AHL-lactonase [Klebsiella aerogenes]

Gui, M.; Wu, R.; Liu, L.; Wang, S.; Zhang, L.; Li, P. Effects of quorum quenching by AHL lactonase on AHLs, protease, motility and proteome patterns in Aeromonas veronii LP-11 (2017), Int. J. Food Microbiol., 252, 61-68 .
Organisms: Bacillus sp. AI96
Protein: G9B7C4
Substrates and products: the quorum sensing system of Aeromonas veronii LP-11 is quenched by AHL lactonase AiiAAI96, probably by enzymatically inactivating the N-acyl-homoserine lactones
Names used: AHL lactonase; AHL lactonase AiiAAI96

Easwaran, N.; Karthikeyan, S.; Sridharan, B.; Gothandam, K. Identification and analysis of the salt tolerant property of AHL lactonase (AiiATSAWB) of Bacillus species (2015), J. Basic Microbiol., 55, 579-590 .
Organisms: Bacillus sp. TSAWB
Protein: T2KSW9
Metals and ions: the enzyme shows halotolerant AHL hydrolysis ability
Application: drug development (use of purified AiiATSAWB, as hypertonic suspension for inhalation to substitute the action of inactivated host's paraoxonase in treating Pseudomonas aeruginosa infection in cystic fibrosis patients); medicine (use of purified AiiATSAWB, as hypertonic suspension for inhalation to substitute the action of inactivated host's paraoxonase in treating Pseudomonas aeruginosa infection in cystic fibrosis patients); pharmacology (use of purified AiiATSAWB, as hypertonic suspension for inhalation to substitute the action of inactivated host's paraoxonase in treating Pseudomonas aeruginosa infection in cystic fibrosis patients)
Names used: AiiATSAWB

Morohoshi, T.; Tominaga, Y.; Someya, N.; Ikeda, T. Characterization of a novel thermostable N-acylhomoserine lactonase from the thermophilic bacterium Thermaerobacter marianensis (2015), J. Biosci. Bioeng., 120, 1-5 .
Organisms: Bacillus cereus, Bacillus cereus ATCC 14579, Thermaerobacter marianensis, Thermaerobacter marianensis JCM 10246, Chryseobacterium sp. StRB126, Solibacillus silvestris, Solibacillus silvestris StLB046, Thermaerobacter composti, Thermaerobacter composti JCM 15650, Thermaerobacter nagasakiensis, Thermaerobacter nagasakiensis JCM 11223
Protein: aidC (I7HB71) [Chryseobacterium sp. StRB126]; F8WSM9 [Solibacillus silvestris, Solibacillus silvestris StLB046]; A0A060NTE1 [Thermaerobacter composti, Thermaerobacter composti JCM 15650]; A0A060NR36 [Thermaerobacter nagasakiensis, Thermaerobacter nagasakiensis JCM 11223]
Substrates and products: N-decanoyl-L-homoserine lactone + H2O -> N-decanoyl-L-homoserine [Thermaerobacter marianensis, Thermaerobacter marianensis JCM 10246]; N-hexanoyl-L-homoserine lactone + H2O -> N-hexanoyl-L-homoserine [Thermaerobacter marianensis, Thermaerobacter marianensis JCM 10246]; N-octanoyl-L-homoserine lactone + H2O -> N-octanoyl-L-homoserine [Thermaerobacter marianensis, Thermaerobacter marianensis JCM 10246]
Temperature optimum: 30-40 °C [Bacillus cereus, Chryseobacterium sp. StRB126]; 50-60 °C [Solibacillus silvestris]; 60-80 °C [Thermaerobacter marianensis]
Temperature range: 20-60 °C (20°C: about 85% of maximal activity, 60°C: about 60% of maximal activity) [Chryseobacterium sp. StRB126]; 20-60 °C (20°C: about 90% of maximal activity, 60°C: about 50% of maximal activity) [Bacillus cereus]; 20-70 °C (20°C: about 35% of maximal activity, 70°C: about 50% of maximal activity) [Solibacillus silvestris]; 40-90 °C (40°C: about 70% of maximal activity, 90°C: about 50% of maximal activity) [Thermaerobacter marianensis]
Thermal stability: 40 °C (10 min, AHL lactonase activity is almost completely lost) [Bacillus cereus, Chryseobacterium sp. StRB126, Solibacillus silvestris]; 40 °C (10 min, over 80% of the AHL-lactonase activity of MBP-AiiT is retained) [Thermaerobacter marianensis]; 60 °C (10 min, AHL lactonase activity is almost completely lost) [Bacillus cereus, Chryseobacterium sp. StRB126, Solibacillus silvestris]; 60 °C (10 min, over 80% of the AHL-lactonase activity of MBP-AiiT is retained) [Thermaerobacter marianensis]; 70 °C (10 min, AHL lactonase activity is almost completely lost) [Bacillus cereus, Chryseobacterium sp. StRB126, Solibacillus silvestris]; 70 °C (10 min, over 80% of the AHL-lactonase activity of MBP-AiiT is retained) [Thermaerobacter marianensis]; 90 °C (10 min, approximately 50% activity is retained) [Thermaerobacter marianensis]
Cloning: expression in Escherichia coli [Bacillus cereus, Thermaerobacter marianensis, Chryseobacterium sp. StRB126, Thermaerobacter nagasakiensis, Thermaerobacter composti, Solibacillus silvestris]
Purification: recombinant maltose binding protein (MBP)-AiiT fusion protein [Bacillus cereus, Thermaerobacter marianensis, Chryseobacterium sp. StRB126, Thermaerobacter nagasakiensis, Thermaerobacter composti, Solibacillus silvestris]
Names used: AhlS [Solibacillus silvestris]; AidC [Chryseobacterium sp. StRB126]; AiiA [Bacillus cereus]; AiiT [Thermaerobacter marianensis, Thermaerobacter nagasakiensis, Thermaerobacter composti]

Morohoshi, T.; Kamimura, Y.; Sato, N.; Iizumi, T. Distribution and characterization of N-acylhomoserine lactone (AHL)-degrading activity and AHL lactonase gene (qsdS) in Sphingopyxis (2018), J. Biosci. Bioeng., 127, 411-417 .
Organisms: Sphingomonas ursincola, Sphingopyxis alaskensis, Sphingopyxis alaskensis DSM 13593, Sphingopyxis bauzanensis, Sphingopyxis bauzanensis DSM 22271, Sphingopyxis sp. EG6, Sphingopyxis sp. FD7
Protein: A0A2Z5U8E0 (isolated from industrial cooling water samples) [Sphingopyxis sp. EG6]; A0A2Z5UR29 (isolated from industrial cooling water samples) [Sphingopyxis sp. FD7]
Substrates and products: N-3-oxododecanoyl-L-homoserine lactone + H2O -> N-3-oxododecanoyl-L-homoserine [Sphingopyxis sp. EG6, Sphingopyxis sp. FD7, Sphingopyxis alaskensis, Sphingopyxis bauzanensis, Sphingomonas ursincola, Sphingopyxis bauzanensis DSM 22271, Sphingopyxis alaskensis DSM 13593]; N-3-oxohexanoyl-L-homoserine lactone + H2O -> N-3-oxohexanoyl-L-homoserine [Sphingopyxis sp. EG6, Sphingopyxis sp. FD7, Sphingopyxis alaskensis, Sphingopyxis bauzanensis, Sphingomonas ursincola, Sphingopyxis bauzanensis DSM 22271, Sphingopyxis alaskensis DSM 13593]; N-decanoyl-L-homoserine lactone + H2O -> N-decanoyl-L-homoserine [Sphingopyxis sp. EG6, Sphingopyxis sp. FD7, Sphingopyxis alaskensis, Sphingopyxis bauzanensis, Sphingomonas ursincola, Sphingopyxis bauzanensis DSM 22271, Sphingopyxis alaskensis DSM 13593]; N-hexanoyl-L-homoserine lactone + H2O -> N-hexanoyl-L-homoserine [Sphingopyxis sp. EG6, Sphingopyxis sp. FD7, Sphingopyxis alaskensis, Sphingopyxis bauzanensis, Sphingomonas ursincola, Sphingopyxis bauzanensis DSM 22271, Sphingopyxis alaskensis DSM 13593]; N-octanoyl-L-homoserine lactone + H2O -> N-octanoyl-L-homoserine [Sphingopyxis sp. EG6, Sphingopyxis sp. FD7]
Function: heterologous expression of qsdS in Pseudomonas aeruginosa results in reduction of biofilm formation [Sphingopyxis sp. EG6, Sphingopyxis sp. FD7, Sphingopyxis alaskensis, Sphingopyxis bauzanensis, Sphingomonas ursincola]
Localisation: extracellular [Sphingopyxis sp. EG6, Sphingopyxis sp. FD7, Sphingomonas ursincola]
Subunits: x * 30000, SDS-PAGE [Sphingopyxis sp. EG6, Sphingopyxis sp. FD7]
Molecular weight: 30000 Da (SDS-PAGE) [Sphingopyxis sp. EG6, Sphingopyxis sp. FD7]
Temperature optimum: 60 °C (substrate: N-octanoyl-L-homoserine lactone) [Sphingopyxis sp. EG6]; 60-70 °C (substrate: N-octanoyl-L-homoserine lactone) [Sphingopyxis sp. FD7]
Temperature range: 30-80 °C (30°C: about 40% of maximal activity, 80°C: about 35% of maximal activity, substrate: N-octanoyl-L-homoserine lactone) [Sphingopyxis sp. EG6]; 50-80 °C (50°C: about 65% of maximal activity, 80°C: about 80% of maximal activity, substrate: N-octanoyl-L-homoserine lactone) [Sphingopyxis sp. FD7]
Thermal stability: 40 °C (5 min, stable) [Sphingopyxis sp. FD7]; 50 °C (5 min, stable) [Sphingopyxis sp. EG6]; 50 °C (5 min, 10% loss of activity) [Sphingopyxis sp. FD7]; 60 °C (5 min, 80% loss of activity) [Sphingopyxis sp. FD7]; 60 °C (5 min, about 10% loss of activity) [Sphingopyxis sp. EG6]; 70 °C (5 min, complete loss of activity) [Sphingopyxis sp. FD7]; 70 °C (5 min, about 55% loss of activity) [Sphingopyxis sp. EG6]; 80 °C (5 min, complete inactivation) [Sphingopyxis sp. EG6]
Cloning: heterologous expression in Escherichia coli DH5alpha [Sphingopyxis sp. FD7, Sphingopyxis alaskensis, Sphingopyxis bauzanensis, Sphingomonas ursincola]; heterologous expression of qsdS in Pseudomonas aeruginosa results in reduction of biofilm formation [Sphingopyxis sp. EG6]
Purification: His-tagged enzyme [Sphingopyxis sp. FD7, Sphingopyxis alaskensis, Sphingopyxis bauzanensis, Sphingomonas ursincola]
Application: heterologous expression of qsdS in Pseudomonas aeruginosa results in reduction of biofilm formation. These results suggest that the AHL-degrading activity in Sphingopyxis is useful as an effective agent for biofilm inhibition [Sphingopyxis sp. EG6, Sphingopyxis sp. FD7, Sphingopyxis bauzanensis, Sphingomonas ursincola]; heterologous expression of qsdS in Pseudomonas aeruginosa results in reduction of biofilm formation. These results suggested that the AHL-degrading activity in Sphingopyxis is useful as an effective agent for biofilm inhibition [Sphingopyxis alaskensis]
Names used: AHL lactonase [Sphingopyxis sp. EG6, Sphingopyxis sp. FD7, Sphingopyxis alaskensis, Sphingopyxis bauzanensis, Sphingomonas ursincola]; qsdS [Sphingopyxis sp. EG6, Sphingopyxis sp. FD7, Sphingopyxis alaskensis, Sphingopyxis bauzanensis, Sphingomonas ursincola]

Cai, X.; Yu, M.; Shan, H.; Tian, X.; Zheng, Y.; Xue, C.; Zhang, X.H. Characterization of a novel N-acylhomoserine lactonase RmmL from Ruegeria mobilis YJ3 (2018), Mar. Drugs, 16, E370 .
Organisms: Tritonibacter mobilis, Tritonibacter mobilis YJ3
Natural substrates and products: an N-acyl-L-homoserine lactone + H2O -> an N-acyl-L-homoserine [Tritonibacter mobilis, Tritonibacter mobilis YJ3]
Activators (+): EDTA (EDTA together with Zn2+, Mn2+ and Co2+ enhances enzyme activity) [Tritonibacter mobilis]
Inhibitors (-): EDTA (EDTA alone or together with various metal ions Ni2+, Mg2+, Ca2+, Cu2+, and Fe2+ partially inhibits enzyme activity) [Tritonibacter mobilis]
Subunits: x * 33000, SDS-PAGE [Tritonibacter mobilis]
pH optimum: 4 [Tritonibacter mobilis]
pH range: 2-5 (highest activity between 2.0 and 5.0) [Tritonibacter mobilis]
Temperature optimum: 50 °C [Tritonibacter mobilis]
Thermal stability: 40-100 °C (the enzyme retains 100% activity after heat treatment at 40°C for 30 min but drops at higher temperatures of 60°C, 80°C, and 100°C. The enzyme retains activity after incubation at 100°C for 1 min, whereas it loses activity when treated at 100°C for 5 min, 10 min, or 30 min) [Tritonibacter mobilis]
Cloning: expressed in Escherichia coli BL21(DE3) cells [Tritonibacter mobilis]
Names used: AHL lactonase [Tritonibacter mobilis]; RmmL [Tritonibacter mobilis]

See-Too, W.S.; Convey, P.; Pearce, D.A.; Chan, K.G. Characterization of a novel N-acylhomoserine lactonase, AidP, from Antarctic Planococcus sp (2018), Microb. Cell Fact., 17, 179 .
Organisms: Planococcus versutus, Planococcus versutus L10.15T
Substrates and products: N-3-oxododecanoyl-L-homoserine lactone + H2O -> N-3-oxododecanoyl-L-homoserine (about 60% of the activity compared to N-3-oxohexanoyl-L-homoserine lactone) [Planococcus versutus, Planococcus versutus L10.15T]; N-3-oxohexanoyl-L-homoserine lactone + H2O -> N-3-oxohexanoyl-L-homoserine (best substrate) [Planococcus versutus, Planococcus versutus L10.15T]; N-3-oxooctanoyl-L-homoserine lactone + H2O -> N-3-oxooctanoyl-L-homoserine (about 80% of the activity compared to N-3-oxohexanoyl-L-homoserine lactone) [Planococcus versutus, Planococcus versutus L10.15T]; N-butyryl-L-homoserine lactone + H2O -> N-butyryl-L-homoserine (about 10% of the activity compared to N-3-oxohexanoyl-L-homoserine lactone) [Planococcus versutus]; N-decanoyl-L-homoserine lactone + H2O -> N-decanoyl-L-homoserine (about 40% of the activity compared to N-3-oxohexanoyl-L-homoserine lactone) [Planococcus versutus, Planococcus versutus L10.15T]; N-heptanoyl-L-homoserine lactone + H2O -> N-heptanoyl-L-homoserine (about 10% of the activity compared to N-3-oxohexanoyl-L-homoserine lactone) [Planococcus versutus]; N-hexanoyl-L-homoserine lactone + H2O -> N-hexanoyl-L-homoserine (about 90% of the activity compared to N-3-oxohexanoyl-L-homoserine lactone) [Planococcus versutus, Planococcus versutus L10.15T]; N-octanoyl-L-homoserine lactone + H2O -> N-octanoyl-L-homoserine (about 55% of the activity compared to N-3-oxohexanoyl-L-homoserine lactone) [Planococcus versutus]
Metals and ions: Zn2+ (1 mM, 1.45fold activation in the in vivo assay) [Planococcus versutus]
Inhibitors (-): Ca2+ (1 mM, about 30% inhibition, in vivo and in vitro assay) [Planococcus versutus]; Cr3+ (1 mM, 30% inhibition in the in vitro assay, about 20% inhibition in the in vivo assay) [Planococcus versutus]; Cu2+ (1 mM, 45% inhibition in the in vitro assay, about 50% inhibition in the in vivo assay) [Planococcus versutus]; EDTA [Planococcus versutus]; Fe2+ (1 mM, about 30% inhibition, in vivo and in vitro assay) [Planococcus versutus]; Mg2+ (1 mM, 90% inhibition in the in vitro assay, about 30% inhibition in the in vivo assay) [Planococcus versutus]
pH optimum: 8-9 [Planococcus versutus]
pH range: 5-9 (pH 5.0: about 50% of maximal activity, pH 8.0-9.0: maximal activity) [Planococcus versutus]
Temperature optimum: 28 °C [Planococcus versutus]
Temperature range: 17-43 °C (17°C: about 60% of maximal activity, 43°C: about 40% of maximal activity) [Planococcus versutus]
Thermal stability: 32 °C (3 h, about 35% loss of activity) [Planococcus versutus]; 37 °C (3 h, about 75% loss of activity) [Planococcus versutus]; 40 °C (3 h, about 80% loss of activity) [Planococcus versutus]
Cloning: expression in Escherichia coli BL21 StarTM cells [Planococcus versutus]
Names used: AHL lactonase [Planococcus versutus]; AidP [Planococcus versutus]; N-acylhomoserine lactonase [Planococcus versutus]

Rhoads, M.K.; Hauk, P.; Gupta, V.; Bookstaver, M.L.; Stephens, K.; Payne, G.F.; Bentley, W.E. Modification and assembly of a versatile lactonase for bacterial quorum quenching (2018), Molecules, 23, E341 .
Organisms: Saccharolobus solfataricus
Protein: Sulfolobus solfataricus
Natural substrates and products: an N-acyl-L-homoserine lactone + H2O -> an N-acyl-L-homoserine
Substrates and products: the enzyme has lactonase activity with a preference toward N-acyl homoserine lactones with 8-10 carbon aliphatic chains and oxo-lactones with shorter chains; N-(3-oxododecanoyl)-L-homoserine lactone + H2O -> N-(3-oxododecanoyl)-L-homoserine; N-dodecanoyl-L-homoserine lactone + H2O -> N-dodecanoyl-L-homoserine
Subunits: x * 35000, SDS-PAGE
Cloning: expressed in Escherichia coli BL21(DE3) cells
Purification: Co2+ IMAC column chromatography
Names used: paraoxonase; POX

Garge, S.S.; Nerurkar, A.S. Attenuation of quorum sensing regulated virulence of Pectobacterium carotovorum subsp. carotovorum through an AHL lactonase produced by Lysinibacillus sp. Gs50 (2016), PLoS ONE, 11, e0167344 .
Organisms: Lysinibacillus sp., Lysinibacillus sp. Gs50
Protein: A0A142LT01 [Lysinibacillus sp., Lysinibacillus sp. Gs50]
Substrates and products: N-hexanoyl-L-homoserine lactone + H2O -> N-hexanoyl-L-homoserine [Lysinibacillus sp., Lysinibacillus sp. Gs50]
Inhibitors (-): Ca2+ (1 mM, complete inhibition) [Lysinibacillus sp.]; Cd2+ (1 mM, complete inhibition) [Lysinibacillus sp.]; Cu2+ (1 mM, complete inhibition) [Lysinibacillus sp.]; EDTA (1 mM, complete inhibition) [Lysinibacillus sp.]; Fe2+ (1 mM, partial inhibition) [Lysinibacillus sp.]; Mg2+ (1 mM, partial inhibition) [Lysinibacillus sp.]; Mn2+ (1 mM, complete inhibition) [Lysinibacillus sp.]; Zn2+ (1 mM, partial inhibition) [Lysinibacillus sp.]
KM: 0.003089 mM for N-hexanoyl-L-homoserine lactone (pH 7.4, 30°C) [Lysinibacillus sp.]
Subunits: x * 29000, SDS-PAGE [Lysinibacillus sp.]
Molecular weight: 29000 Da (SDS-PAGE) [Lysinibacillus sp.]
pH optimum: 8 [Lysinibacillus sp.]
pH range: 4.8-8.3 (pH 4.8: about 45% of maximal activity, pH 8.3: about 50% of maximal activity) [Lysinibacillus sp.]
Temperature optimum: 35 °C [Lysinibacillus sp.]
Temperature range: 20-37 °C (20°C: about 50% of maximal activity, 37°C: about 65% of maximal activity) [Lysinibacillus sp.]
pH stability: 5-9 (unstable at pH 9.0 and below pH 5.0) [Lysinibacillus sp.]
Thermal stability: 20 °C (2 h, 50% loss of activity) [Lysinibacillus sp.]; 30 °C (high thermal stability at) [Lysinibacillus sp.]
Cloning: expression in Escherichia coli BL21(DE3) [Lysinibacillus sp.]
Application: agriculture (potential of Lysinibacillus sp. Gs50 as a preventive and curative biocontrol agent. Lysinibacillus sp. Gs50 can degrade acyl homoserine lactones produced by Pectobacterium carotovorum subsp. carotovorum, a common cause of soft rot. This quorum quenching activity causes a decrease in production of plant cell wall degrading enzymes of Pectobacterium carotovorum subsp. carotovorum and attenuates symptoms of soft rot in experimental infection of potato, carrot and cucumber) [Lysinibacillus sp.]
Names used: adeH [Lysinibacillus sp.]; AHL lactonase [Lysinibacillus sp.]

Hiblot, J.; Bzdrenga, J.; Champion, C.; Chabriere, E.; Elias, M. Crystal structure of VmoLac, a tentative quorum quenching lactonase from the extremophilic crenarchaeon Vulcanisaeta moutnovskia (2015), Sci. Rep., 5, 8372 .
Organisms: Vulcanisaeta moutnovskia, Vulcanisaeta moutnovskia 768-28
Protein: VMUT_2255 (F0QXN6) [Vulcanisaeta moutnovskia, Vulcanisaeta moutnovskia 768-28]
Substrates and products: delta-dodecalactone + H2O -> 5-hydroxydodecanoic acid [Vulcanisaeta moutnovskia]; delta-nonalactone + H2O -> 5-hydroxynonanoic acid [Vulcanisaeta moutnovskia, Vulcanisaeta moutnovskia 768-28]; delta-undecalactone + H2O -> 5-hydroxyundecanoic acid [Vulcanisaeta moutnovskia]; gamma-caprolactone + H2O -> 4-hydroxyhexanoic acid [Vulcanisaeta moutnovskia]; gamma-dodecalactone + H2O -> 4-hydroxydodecanoic acid [Vulcanisaeta moutnovskia]; gamma-heptalactone + H2O -> 4-hydroxyheptanoic acid [Vulcanisaeta moutnovskia]; gamma-nonalactone + H2O -> 4-hydroxynonanoic acid [Vulcanisaeta moutnovskia, Vulcanisaeta moutnovskia 768-28]; gamma-undecalactone + H2O -> 4-hydroxyundecanoic acid [Vulcanisaeta moutnovskia]; VmoLac is a proficient lactonase with promiscuous, poor esterase and phosphotriesterase activities [Vulcanisaeta moutnovskia, Vulcanisaeta moutnovskia 768-28]; N-3-oxooctanoyl-L-homoserine lactone + H2O -> N-3-oxooctanoyl-L-homoserine [Vulcanisaeta moutnovskia, Vulcanisaeta moutnovskia 768-28]; N-decanoyl-L-homoserine lactone + H2O -> N-decanoyl-L-homoserine [Vulcanisaeta moutnovskia, Vulcanisaeta moutnovskia 768-28]; N-octanoyl-L-homoserine lactone + H2O -> N-octanoyl-L-homoserine [Vulcanisaeta moutnovskia]
Metals and ions: Co2+ (bi-cobalt metalloenzyme. The two metal cations are coordinated by four histidines, an aspartic acid and a carboxylated lysine residue. Both of the metal cations are bridged by a putatively catalytic water molecule) [Vulcanisaeta moutnovskia]
KM: 0.0021 mM for gamma-dodecalactone (pH and temperature not specified in the publication) [Vulcanisaeta moutnovskia]; 0.047 mM for gamma-nonalactone (pH and temperature not specified in the publication) [Vulcanisaeta moutnovskia]; 0.105 mM for delta-undecalactone (pH and temperature not specified in the publication) [Vulcanisaeta moutnovskia]; 0.12 mM for gamma-undecalactone (pH and temperature not specified in the publication) [Vulcanisaeta moutnovskia]; 0.186 mM for N-3-oxooctanoyl-L-homoserine lactone (pH and temperature not specified in the publication) [Vulcanisaeta moutnovskia]; 0.231 mM for N-decanoyl-L-homoserine lactone (pH and temperature not specified in the publication) [Vulcanisaeta moutnovskia]; 0.262 mM for N-octanoyl-L-homoserine lactone (pH and temperature not specified in the publication) [Vulcanisaeta moutnovskia]; 0.839 mM for delta-dodecalactone (pH and temperature not specified in the publication) [Vulcanisaeta moutnovskia]; 0.872 mM for gamma-heptalactone (pH and temperature not specified in the publication) [Vulcanisaeta moutnovskia]; 1.22 mM for delta-nonalactone (pH and temperature not specified in the publication) [Vulcanisaeta moutnovskia]; 3.709 mM for Gamma-caprolactone (pH and temperature not specified in the publication) [Vulcanisaeta moutnovskia]
kcat: 0.16 s-1 for gamma-dodecalactone (pH and temperature not specified in the publication) [Vulcanisaeta moutnovskia]; 0.35 s-1 for N-3-oxooctanoyl-L-homoserine lactone (pH and temperature not specified in the publication) [Vulcanisaeta moutnovskia]; 0.47 s-1 for N-decanoyl-L-homoserine lactone (pH and temperature not specified in the publication) [Vulcanisaeta moutnovskia]; 0.59 s-1 for N-octanoyl-L-homoserine lactone (pH and temperature not specified in the publication) [Vulcanisaeta moutnovskia]; 8.86 s-1 for gamma-undecalactone (pH and temperature not specified in the publication) [Vulcanisaeta moutnovskia]; 27.25 s-1 for gamma-heptalactone (pH and temperature not specified in the publication) [Vulcanisaeta moutnovskia]; 28.08 s-1 for delta-dodecalactone (pH and temperature not specified in the publication) [Vulcanisaeta moutnovskia]; 44.49 s-1 for gamma-nonalactone (pH and temperature not specified in the publication) [Vulcanisaeta moutnovskia]; 60.78 s-1 for delta-undecalactone (pH and temperature not specified in the publication) [Vulcanisaeta moutnovskia]; 88.91 s-1 for delta-nonalactone (pH and temperature not specified in the publication) [Vulcanisaeta moutnovskia]; 112.3 s-1 for Gamma-caprolactone (pH and temperature not specified in the publication) [Vulcanisaeta moutnovskia]
kcat/KM: 1.88 mM-1 s-1 for N-3-oxooctanoyl-L-homoserine lactone (pH and temperature not specified in the publication) [Vulcanisaeta moutnovskia]; 2.23 mM-1 s-1 for N-octanoyl-L-homoserine lactone (pH and temperature not specified in the publication) [Vulcanisaeta moutnovskia]; 30.3 mM-1 s-1 for Gamma-caprolactone (pH and temperature not specified in the publication) [Vulcanisaeta moutnovskia]; 31.1 mM-1 s-1 for gamma-heptalactone (pH and temperature not specified in the publication) [Vulcanisaeta moutnovskia]; 72.9 mM-1 s-1 for delta-nonalactone (pH and temperature not specified in the publication) [Vulcanisaeta moutnovskia]; 73.6 mM-1 s-1 for gamma-undecalactone (pH and temperature not specified in the publication) [Vulcanisaeta moutnovskia]; 77.7 mM-1 s-1 for gamma-dodecalactone (pH and temperature not specified in the publication) [Vulcanisaeta moutnovskia]; 335 mM-1 s-1 for delta-dodecalactone (pH and temperature not specified in the publication) [Vulcanisaeta moutnovskia]; 580 mM-1 s-1 for delta-undecalactone (pH and temperature not specified in the publication) [Vulcanisaeta moutnovskia]; 948 mM-1 s-1 for gamma-nonalactone (pH and temperature not specified in the publication) [Vulcanisaeta moutnovskia]
Thermal stability: 128 °C (Tm-value) [Vulcanisaeta moutnovskia]
Crystal structure: sitting drop vapor diffusion method, X-ray structures of the enzyme bound to a fatty acid and to its cognate substrate N-decanoyl-L-homoserine lactone. The structures highlight possible structural determinants that may be involved in its extreme thermal stability [Vulcanisaeta moutnovskia]
Names used: VmoLac [Vulcanisaeta moutnovskia]; VMUT_2255 [Vulcanisaeta moutnovskia]

Remy, B.; Plener, L.; Poirier, L.; Elias, M.; Daude, D.; Chabriere, E. Harnessing hyperthermostable lactonase from Sulfolobus solfataricus for biotechnological applications (2016), Sci. Rep., 6, 37780 .
Organisms: Saccharolobus solfataricus
Protein: Sulfolobus solfataricus
Natural substrates and products: an N-acyl-L-homoserine lactone + H2O -> an N-acyl-L-homoserine
Substrates and products: ethyl paraoxon + H2O -> 4-nitrophenol + diethyl phosphate
Activators (+): Methylcyclohexane (about 250% activity at 100% (v/v))
Inhibitors (-): petroleum ether (petroleum ether slightly reduces the activity down to 78%); Toluene (toluene slightly reduced the activity down to 74%); xylene (xylene decreases the enzyme activity by more than 75%)
Function: metabolism (the enzyme also exhibits promiscuous phosphotriesterase activity for the degradation of organophosphorous chemicals including insecticides and chemical warfare agents)
Variants: W263I (the mutant has increased lactonase and phosphotriesterase activities compared to the wild type)
Thermal stability: 106°C is the melting temperature. The temperatures required to lose one half of enzymatic activity in 5 minutes are 92°C and 130°C in liquid and solid states respectively. More than 30% activity remains after autoclaving the enzyme powder at 121°C for 15 min
Stability: with the liquid enzyme, the remaining activity decreases down to 40% at the highest dose of beta-radiation (100 kGy)
Organic solvents: the enzyme activity is not affected by acetone, acetonitrile, butanone, butyl acetate, chloroform, dichloromethane, diethyl ether, ethanol, ethyl acetate, isopropanol, methanol, and methoxypropanol
Cloning: expressed in Escherichia coli BL21(DE3) cells
Names used: POX

Jacquet, P.; Hiblot, J.; Daude, D.; Bergonzi, C.; Gotthard, G.; Armstrong, N.; Chabriere, E.; Elias, M. Rational engineering of a native hyperthermostable lactonase into a broad spectrum phosphotriesterase (2017), Sci. Rep., 7, 16745 .
Organisms: Saccharolobus solfataricus
Protein: php (Q97VT7) (Sulfolobus solfataricus)
Natural substrates and products: an N-acyl-L-homoserine lactone + H2O -> an N-acyl-L-homoserine
Substrates and products: no activity with coumaphos, fensulfothion, fenitrothion, diazinon, chlorpyrifos, and ethyl parathion. Low activity with malathion, methyl parathion methyl paraoxon, and ethyl paraoxon; N-3-oxododecanoyl-L-homoserine lactone + H2O -> N-3-oxododecanoyl-L-homoserine; undecanoic-delta-lactone + H2O -> 5-hydroxyundecanoic acid; undecanoic-gamma-lactone + H2O -> 4-hydroxyundecanoic acid
Inhibitors (-): fensulfothion
kcat/KM: 0.141 mM-1 s-1 for N-3-oxododecanoyl-L-homoserine lactone (mutant enzyme C258L/I261F/W263A, at pH 8.0 and 25°C); 0.584 mM-1 s-1 for N-3-oxododecanoyl-L-homoserine lactone (mutant enzyme L72I/Y99F/I122L/L228M/F229S/W263L, at pH 8.0 and 25°C); 0.905 mM-1 s-1 for undecanoic-gamma-lactone (mutant enzyme V27A/I76T/Y97W/Y99F/L130P/L226V, at pH 8.0 and 25°C); 1.63 mM-1 s-1 for undecanoic-gamma-lactone (mutant enzyme C258L/I261F/W263A, at pH 8.0 and 25°C); 1.78 mM-1 s-1 for N-3-oxododecanoyl-L-homoserine lactone (mutant enzyme F46L/C258A/W263M/I280T, at pH 8.0 and 25°C); 2.36 mM-1 s-1 for undecanoic-gamma-lactone (wild type enzyme, at pH 8.0 and 25°C); 2.55 mM-1 s-1 for undecanoic-delta-lactone (wild type enzyme, at pH 8.0 and 25°C); 2.55 mM-1 s-1 for undecanoic-delta-lactone (mutant enzyme C258L/I261F/W263A, at pH 8.0 and 25°C); 5.33 mM-1 s-1 for undecanoic-delta-lactone (mutant enzyme V27A/I76T/Y97W/Y99F/L130P/L226V, at pH 8.0 and 25°C); 7.5 mM-1 s-1 for undecanoic-delta-lactone (mutant enzyme V27A/Y97W/L228M/W263M, at pH 8.0 and 25°C); 16 mM-1 s-1 for undecanoic-gamma-lactone (mutant enzyme V27A/Y97W/L228M/W263M, at pH 8.0 and 25°C); 31.6 mM-1 s-1 for N-3-oxododecanoyl-L-homoserine lactone (wild type enzyme, at pH 8.0 and 25°C); 360 mM-1 s-1 for undecanoic-delta-lactone (mutant enzyme L72I/Y99F/I122L/L228M/F229S/W263L, at pH 8.0 and 25°C); 440 mM-1 s-1 for undecanoic-gamma-lactone (mutant enzyme F46L/C258A/W263M/I280T, at pH 8.0 and 25°C); 573 mM-1 s-1 for undecanoic-gamma-lactone (mutant enzyme L72I/Y99F/I122L/L228M/F229S/W263L, at pH 8.0 and 25°C); 9650 mM-1 s-1 for undecanoic-delta-lactone (mutant enzyme F46L/C258A/W263M/I280T, at pH 8.0 and 25°C)
Variants: C258L/I261F/W263A (the mutant exhibits enhanced phosphotriesterase activity compared to the wild type enzyme); F46L/C258A/W263M/I280T (the mutant exhibits enhanced phosphotriesterase activity compared to the wild type enzyme); L72I/Y99F/I122L/L228M/F229S/W263L (the mutant exhibits enhanced phosphotriesterase activity compared to the wild type enzyme); V27A/I76T/Y97W/Y99F/L130P/L226V (the mutant exhibits enhanced phosphotriesterase activity compared to the wild type enzyme); V27A/Y97W/L228M/W263M (the mutant demonstrates a large increase in catalytic efficiencies over the wild-type enzyme, with increases of 2210fold, 163fold, 58fold, 16fold against methyl parathion, malathion, ethyl paraoxon, and methyl paraoxon, respectively)
Crystal structure: hanging drop vapor diffusion method, using 20-30% (w/v) PEG 8000 and 50 mM Tris-HCl buffer (pH 8.0)
Cloning: expressed in Escherichia coli BL21(DE3) cells
Purification: ammonium sulfate precipitation and Superdex 75 gel filtration
Names used: POX